Reaction catalysed:
- 5-amino-1-(5-phospho-D-ribosyl)imidazole-4-carboxylate + L-aspartate + ATP = (2S)-2-[5-amino-1-(5-phospho-beta-D-ribosyl)imidazole-4-carboxamido]succinate + ADP + phosphate + 2 H(+)
Rhea reactions: 5-amino-1-(5-phospho-D-ribosyl)imidazole-4-carboxylate + L-aspartate + ATP = (2S)-2-[5-amino-1-(5-phospho-beta-D-ribosyl)imidazole-4-carboxamido]succinate + ADP + phosphate + 2 H(+) (RHEA:22628)
Cofactors recorded on its proteins: Mg(2+) (1), Mn(2+) (1)
Pathways recorded on its proteins:
- Purine metabolism; IMP biosynthesis via de novo pathway; 5-amino-1-(5-phospho-D-ribosyl)imidazole-4-carboxamide from 5-amino-1-(5-phospho-D-ribosyl)imidazole-4-carboxylate (541)
- Purine metabolism; IMP biosynthesis via de novo pathway; 5-amino-1-(5-phospho-D-ribosyl)imidazole-4-carboxylate from 5-amino-1-(5-phospho-D-ribosyl)imidazole (carboxylase route) (8)

- Methanothermobacter thermautotrophicus (strain ATCC 29096 / DSM 1053 / JCM 10044 / NBRC 100330 / Delta H) (Methanobacterium thermoautotrophicum): purC (O26272)
- Methylibium petroleiphilum (strain ATCC BAA-1232 / LMG 22953 / PM1): purC (A2SCG5)
- Methylobacillus flagellatus (strain ATCC 51484 / DSM 6875 / VKM B-1610 / KT): purC (Q1GZ28)
- Methylococcus capsulatus (strain ATCC 33009 / NCIMB 11132 / Bath): purC (Q60CQ5)
- Mus musculus (Mouse): Paics (Q9DCL9)
- Mycobacterium bovis (strain ATCC BAA-935 / AF2122/97): purC (P0A5T5)
- Mycobacterium bovis (strain BCG / Pasteur 1173P2): purC (A1KGR3)
- Mycobacterium bovis (strain BCG / Tokyo 172 / ATCC 35737 / TMC 1019): purC (C1ALB6)
- Mycobacterium leprae (strain Br4923): purC (B8ZSW0)
- Mycobacterium leprae (strain TN): purC (O08361)
- Mycobacterium marinum (strain ATCC BAA-535 / M): purC (B2HH58)
- Mycobacterium sp. (strain JLS): purC (A3Q6D1)
- Mycobacterium sp. (strain KMS): purC (A1ULY1)
- Mycobacterium sp. (strain MCS): purC (Q1B370)
- Mycobacterium tuberculosis (strain ATCC 25177 / H37Ra): purC (A5U0G8)
- Mycobacterium tuberculosis (strain ATCC 25618 / H37Rv): purC (P9WHN1)
- Mycobacterium tuberculosis (strain CDC 1551 / Oshkosh): purC (P9WHN0)
- Mycobacterium ulcerans (strain Agy99): purC (A0PLI0)
- Mycobacteroides abscessus (strain ATCC 19977 / DSM 44196 / CCUG 20993 / CIP 104536 / JCM 13569 / NCTC 13031 / TMC 1543 / L948) (Mycobacterium abscessus): purC (B1MHW4)
- Mycolicibacterium gilvum (strain PYR-GCK) (Mycobacterium gilvum (strain PYR-GCK)): purC (A4T7K2)
- Mycolicibacterium smegmatis (strain ATCC 700084 / mc(2)155) (Mycobacterium smegmatis): purC (A0R4I0)
- Mycolicibacterium vanbaalenii (strain DSM 7251 / JCM 13017 / BCRC 16820 / KCTC 9966 / NRRL B-24157 / PYR-1) (Mycobacterium vanbaalenii): purC (A1TFF9)
- Nautilia profundicola (strain ATCC BAA-1463 / DSM 18972 / AmH): purC (B9L8V5)
- Neisseria meningitidis serogroup A / serotype 4A (strain DSM 15465 / Z2491): purC (Q9JV73)
- Neisseria meningitidis serogroup B (strain ATCC BAA-335 / MC58): purC (Q9K063)
- Neisseria meningitidis serogroup C (strain 053442): purC (A9M3I9)
- Nitratiruptor sp. (strain SB155-2): purC (A6Q3C7)
- Nitrosococcus oceani (strain ATCC 19707 / BCRC 17464 / JCM 30415 / NCIMB 11848 / C-107): purC (Q3J871)
- Nitrosomonas europaea (strain ATCC 19718 / CIP 103999 / KCTC 2705 / NBRC 14298): purC (Q82W32)
- Nitrosopumilus maritimus (strain SCM1): purC (A9A5G9)
- Nostoc punctiforme (strain ATCC 29133 / PCC 73102): purC (B2IWK4)
- Nostoc sp. (strain PCC 7120 / SAG 25.82 / UTEX 2576): purC (Q8YUR7)
- Novosphingobium aromaticivorans (strain ATCC 700278 / DSM 12444 / CCUG 56034 / CIP 105152 / NBRC 16084 / F199): purC (Q2G9I7)
- Oceanobacillus iheyensis (strain DSM 14371 / CIP 107618 / JCM 11309 / KCTC 3954 / HTE831): purC (Q8ES99)
- Oenococcus oeni (strain ATCC BAA-331 / PSU-1): purC (Q04EU0)
- Parasynechococcus marenigrum (strain WH8102): purC (Q7U8Q9)
- Parvibaculum lavamentivorans (strain DS-1 / DSM 13023 / NCIMB 13966): purC (A7HWB4)
- Pasteurella multocida (strain Pm70): purC (P57878)
- Pectobacterium atrosepticum (strain SCRI 1043 / ATCC BAA-672) (Erwinia carotovora subsp. atroseptica): purC (Q6D7R1)
- Pectobacterium carotovorum subsp. carotovorum (strain PC1): purC (C6DBS2)
- Pediococcus pentosaceus (strain ATCC 25745 / CCUG 21536 / LMG 10740 / 183-1w): purC (Q03E76)
- Pelagibacter ubique (strain HTCC1062): purC (Q4FLJ7)
- Pelobacter propionicus (strain DSM 2379 / NBRC 103807 / OttBd1): purC (A1ATJ1)
- Pelodictyon phaeoclathratiforme (strain DSM 5477 / BU-1): purC (B4SGP8)
- Persephonella marina (strain DSM 14350 / EX-H1): purC (C0QUE7)
- Phenylobacterium zucineum (strain HLK1): purC (B4RHH0)
- Photorhabdus laumondii subsp. laumondii (strain DSM 15139 / CIP 105565 / TT01) (Photorhabdus luminescens subsp. laumondii): purC (Q7N3H3)
- Pichia angusta (Yeast) (Hansenula polymorpha): ADE1 (Q96VP6)
- Picosynechococcus sp. (strain ATCC 27264 / PCC 7002 / PR-6) (Agmenellum quadruplicatum): purC (B1XNE9)
- Polaromonas naphthalenivorans (strain CJ2): purC (A1VU36)
- Polaromonas sp. (strain JS666 / ATCC BAA-500): purC (Q122N0)
- Pongo abelii (Sumatran orangutan) (Pongo pygmaeus abelii): PAICS (Q5RB59)
- Porphyromonas gingivalis (strain ATCC BAA-308 / W83): purC (Q7MVR8)
- Prochlorococcus marinus (strain MIT 9211): purC (A9BBW2)
- Prochlorococcus marinus (strain MIT 9303): purC (A2C740)
- Prochlorococcus marinus (strain MIT 9313): purC (Q7V5X1)
- Prochlorococcus marinus (strain NATL1A): purC (A2C4B2)
- Prochlorococcus marinus (strain NATL2A): purC (Q46JC7)
- Prochlorococcus marinus (strain SARG / CCMP1375 / SS120): purC (Q7VAN8)
- Prochlorococcus marinus subsp. pastoris (strain CCMP1986 / NIES-2087 / MED4): purC (Q7V0C7)
- Prosthecochloris aestuarii (strain DSM 271 / SK 413): purC (B4S8K9)
- Proteus mirabilis (strain HI4320): purC (B4EY76)
- Pseudoalteromonas atlantica (strain T6c / ATCC BAA-1087): purC (Q15SZ6)
- Pseudomonas aeruginosa (strain ATCC 15692 / DSM 22644 / CIP 104116 / JCM 14847 / LMG 12228 / 1C / PRS 101 / PAO1): purC (Q9I4W0)
- Pseudomonas aeruginosa (strain LESB58): purC (B7UXT0)
- Pseudomonas aeruginosa (strain UCBPP-PA14): purC (Q02IH8)
- Pseudomonas entomophila (strain DSM 28517 / CCUG 61470 / CECT 7985 / L48): purC (Q1I6H8)
- Pseudomonas fluorescens (strain ATCC BAA-477 / NRRL B-23932 / Pf-5): purC (Q4KGP5)
- Pseudomonas fluorescens (strain Pf0-1): purC (Q3KGI9)
- Pseudomonas fluorescens (strain SBW25): purC (C3KED7)
- Pseudomonas paraeruginosa (strain DSM 24068 / PA7) (Pseudomonas aeruginosa (strain PA7)): purC (A6V9K1)
- Pseudomonas putida (strain ATCC 47054 / DSM 6125 / CFBP 8728 / NCIMB 11950 / KT2440): purC (Q88NG9)
- Pseudomonas putida (strain ATCC 700007 / DSM 6899 / JCM 31910 / BCRC 17059 / LMG 24140 / F1): purC (A5VZX1)
- Pseudomonas putida (strain GB-1): purC (B0KSY0)
- Pseudomonas putida (strain W619): purC (B1JDB4)
- Pseudomonas savastanoi pv. phaseolicola (strain 1448A / Race 6) (Pseudomonas syringae pv. phaseolicola (strain 1448A / Race 6)): purC (Q48LD2)
- Pseudomonas syringae pv. syringae (strain B728a): purC (Q4ZW72)
- Pseudomonas syringae pv. tomato (strain ATCC BAA-871 / DC3000): purC (Q87Y59)
- Psychrobacter arcticus (strain DSM 17307 / VKM B-2377 / 273-4): purC (Q4FVD4)
- Psychrobacter cryohalolentis (strain ATCC BAA-1226 / DSM 17306 / VKM B-2378 / K5): purC (Q1QEF9)
- Psychrobacter sp. (strain PRwf-1): purC (A5WHC5)
- Psychromonas ingrahamii (strain DSM 17664 / CCUG 51855 / 37): purC (A1SVX4)
- Pyrobaculum aerophilum (strain ATCC 51768 / DSM 7523 / JCM 9630 / CIP 104966 / NBRC 100827 / IM2): purC (Q8ZZK5)
- Pyrobaculum calidifontis (strain DSM 21063 / JCM 11548 / VA1): purC (A3MXE4)
- Pyrococcus abyssi (strain GE5 / Orsay): purC (Q9V254)
- Pyrococcus furiosus (strain ATCC 43587 / DSM 3638 / JCM 8422 / Vc1): purC (Q8U4D5)
- Pyrococcus horikoshii (strain ATCC 700860 / DSM 12428 / JCM 9974 / NBRC 100139 / OT-3): purC (O57978)
- Ralstonia nicotianae (strain ATCC BAA-1114 / GMI1000) (Ralstonia solanacearum): purC (Q8Y1W3)
- Rattus norvegicus (Rat): Paics (P51583)
- Rhizobium meliloti (strain 1021) (Ensifer meliloti) (Sinorhizobium meliloti): purC (Q92PI3)
- Rhizorhabdus wittichii (strain DSM 6014 / CCUG 31198 / JCM 15750 / NBRC 105917 / EY 4224 / RW1) (Sphingomonas wittichii): purC (A5V2F8)
- Rhodococcus erythropolis (strain PR4 / NBRC 100887): purC (C0ZRJ1)
- Rhodococcus jostii (strain RHA1): purC (Q0S784)
- Rhodococcus opacus (strain B4): purC (C1AT85)
- Rhodopirellula baltica (strain DSM 10527 / NCIMB 13988 / SH1): purC (Q7UJ19)
- Rhodospirillum centenum (strain ATCC 51521 / SW): purC (B6IWP6)
- Rickettsia africae (strain ESF-5): purC (C3PMR4)
- Rickettsia akari (strain Hartford): purC (A8GML2)
- Rickettsia bellii (strain OSU 85-389): purC (A8GVV0)
- Rickettsia bellii (strain RML369-C): purC (Q1RJ49)
- Rickettsia canadensis (strain McKiel): purC (A8EXW3)
- Rickettsia conorii (strain ATCC VR-613 / Malish 7): purC (Q92IX6)
- Rickettsia felis (strain ATCC VR-1525 / URRWXCal2) (Rickettsia azadi): purC (Q4UML8)
- Rickettsia massiliae (strain Mtu5): purC (A8F0X7)
- Rickettsia peacockii (strain Rustic): purC (C4K0X5)
- Rickettsia prowazekii (strain Madrid E): purC (O05946)
- Rickettsia rickettsii (strain Iowa): purC (B0BWM7)
- Rickettsia rickettsii (strain Sheila Smith): purC (A8GR81)
- Rickettsia typhi (strain ATCC VR-144 / Wilmington): purC (Q68XE9)
- Roseiflexus castenholzii (strain DSM 13941 / HLO8): purC (A7NKB4)
- Roseiflexus sp. (strain RS-1): purC (A5UWC5)
- Roseobacter denitrificans (strain ATCC 33942 / OCh 114) (Erythrobacter sp. (strain OCh 114)) (Roseobacter denitrificans): purC (Q167J5)
- Ruegeria pomeroyi (strain ATCC 700808 / DSM 15171 / DSS-3) (Silicibacter pomeroyi): purC (Q5LS81)
- Saccharolobus solfataricus (strain ATCC 35092 / DSM 1617 / JCM 11322 / P2) (Sulfolobus solfataricus): purC (Q9UX20)
- Saccharomyces cerevisiae (strain ATCC 204508 / S288c) (Baker's yeast): ADE1 (P27616)
- Saccharophagus degradans (strain 2-40 / ATCC 43961 / DSM 17024): purC (Q21MZ8)
- Saccharopolyspora erythraea (strain ATCC 11635 / DSM 40517 / JCM 4748 / NBRC 13426 / NCIMB 8594 / NRRL 2338): purC (A4FQI3)
- Salinispora arenicola (strain CNS-205): purC (A8M3D4)
- Salinispora tropica (strain ATCC BAA-916 / DSM 44818 / JCM 13857 / NBRC 105044 / CNB-440): purC (A4XB58)
- Salmonella agona (strain SL483): purC (B5F0L3)
- Salmonella arizonae (strain ATCC BAA-731 / CDC346-86 / RSK2980): purC (A9MHQ4)
- Salmonella choleraesuis (strain SC-B67): purC (Q57LM4)
- Salmonella dublin (strain CT_02021853): purC (B5FQH7)
- Salmonella enteritidis PT4 (strain P125109): purC (B5R4J4)
- Salmonella gallinarum (strain 287/91 / NCTC 13346): purC (B5RCV7)
- Salmonella heidelberg (strain SL476): purC (B4TD62)
- Salmonella newport (strain SL254): purC (B4T0L4)
- Salmonella paratyphi A (strain AKU_12601): purC (B5BB18)
- Salmonella paratyphi A (strain ATCC 9150 / SARB42): purC (Q5PLR9)
- Salmonella paratyphi B (strain ATCC BAA-1250 / SPB7): purC (A9N2Z5)
- Salmonella paratyphi C (strain RKS4594): purC (C0PYS1)
- Salmonella schwarzengrund (strain CVM19633): purC (B4TR59)
- Salmonella typhi: purC (P65890)
- Salmonella typhimurium (strain LT2 / SGSC1412 / ATCC 700720): purC (P65889)
- Schizosaccharomyces pombe (strain 972 / ATCC 24843) (Fission yeast): ade7 (Q9UUB4)
- Serratia proteamaculans (strain 568): purC (A8GHL5)
- Shewanella amazonensis (strain ATCC BAA-1098 / SB2B): purC (A1S2U5)
- Shewanella baltica (strain OS155 / ATCC BAA-1091): purC (A3D944)
- Shewanella baltica (strain OS185): purC (A6WIQ6)
- Shewanella baltica (strain OS195): purC (A9KZH0)
- Shewanella baltica (strain OS223): purC (B8E8I2)
- Shewanella denitrificans (strain OS217 / ATCC BAA-1090 / DSM 15013): purC (Q12JN5)
- Shewanella frigidimarina (strain NCIMB 400): purC (Q07WS1)
- Shewanella halifaxensis (strain HAW-EB4): purC (B0TQY6)
- Shewanella oneidensis (strain ATCC 700550 / JCM 31522 / CIP 106686 / LMG 19005 / NCIMB 14063 / MR-1): purC (Q8EA43)
- Shewanella pealeana (strain ATCC 700345 / ANG-SQ1): purC (A8H5E7)
- Shewanella piezotolerans (strain WP3 / JCM 13877): purC (B8CR57)
- Shewanella putrefaciens (strain CN-32 / ATCC BAA-453): purC (A4Y307)
- Shewanella sp. (strain ANA-3): purC (A0L1C5)
- Shewanella sp. (strain MR-4): purC (Q0HEK4)
- Shewanella sp. (strain MR-7): purC (Q0HZE8)
- Shewanella sp. (strain W3-18-1): purC (A1RNX8)
- Shigella boydii serotype 18 (strain CDC 3083-94 / BS512): purC (B2TXQ2)
- Shigella boydii serotype 4 (strain Sb227): purC (Q31Y15)
- Shigella dysenteriae serotype 1 (strain Sd197): purC (Q32D90)
- Shigella flexneri: purC (P0A7E0)
- Shigella flexneri serotype 5b (strain 8401): purC (Q0T241)
- Shigella sonnei (strain Ss046): purC (Q3YZ76)
- Shouchella clausii (strain KSM-K16) (Alkalihalobacillus clausii): purC (Q5WJ89)
- Sinorhizobium fredii (strain NBRC 101917 / NGR234): purC (C3MD65)
- Sinorhizobium medicae (strain WSM419) (Ensifer medicae): purC (A6U9L2)
- Sodalis glossinidius (strain morsitans): purC (Q2NS76)
- Sphingopyxis alaskensis (strain DSM 13593 / LMG 18877 / RB2256) (Sphingomonas alaskensis): purC (Q1GVL7)
- Staphylococcus aureus (strain COL): purC (Q5HH18)
- Staphylococcus aureus (strain JH1): purC (A6U0N4)
- Staphylococcus aureus (strain JH9): purC (A5IRV3)
- Staphylococcus aureus (strain MRSA252): purC (Q6GI18)
- Staphylococcus aureus (strain MSSA476): purC (Q6GAE7)
- Staphylococcus aureus (strain MW2): purC (P65892)
- Staphylococcus aureus (strain Mu3 / ATCC 700698): purC (A7X0V7)
- Staphylococcus aureus (strain Mu50 / ATCC 700699): purC (P65891)
- Staphylococcus aureus (strain N315): purC (P99064)
- Staphylococcus aureus (strain NCTC 8325 / PS 47): purC (Q2FZJ3)
- Staphylococcus aureus (strain Newman): purC (A6QFS5)
- Staphylococcus aureus (strain USA300 / TCH1516): purC (A8Z1K8)
- Staphylococcus aureus (strain USA300): purC (Q2FI12)
- Staphylococcus aureus (strain bovine RF122 / ET3-1): purC (Q2YX57)
- Staphylococcus carnosus (strain TM300): purC (B9DQ35)
- Staphylococcus epidermidis (strain ATCC 12228 / FDA PCI 1200): purC (Q8CPP1)
- Staphylococcus epidermidis (strain ATCC 35984 / DSM 28319 / BCRC 17069 / CCUG 31568 / BM 3577 / RP62A): purC (Q5HQA4)
- Staphylococcus haemolyticus (strain JCSC1435): purC (Q4L575)
- Staphylococcus saprophyticus subsp. saprophyticus (strain ATCC 15305 / DSM 20229 / NCIMB 8711 / NCTC 7292 / S-41): purC (Q49WJ0)
- Stenotrophomonas maltophilia (strain K279a): purC (B2FKM0)
- Stenotrophomonas maltophilia (strain R551-3): purC (B4SLF7)
- Streptococcus agalactiae serotype III (strain NEM316): purC (Q8E7X2)
- Streptococcus agalactiae serotype Ia (strain ATCC 27591 / A909 / CDC SS700): purC (Q3K403)
- Streptococcus agalactiae serotype V (strain ATCC BAA-611 / 2603 V/R): purC (Q8E2G4)
- Streptococcus equi subsp. equi (strain 4047): purC (C0MAG2)
- Streptococcus equi subsp. zooepidemicus (strain H70): purC (C0MCA1)
- Streptococcus equi subsp. zooepidemicus (strain MGCS10565): purC (B4U5E5)
- Streptococcus gordonii (strain Challis / ATCC 35105 / BCRC 15272 / CH1 / DL1 / V288): purC (A8AU96)
- Streptococcus mutans serotype c (strain ATCC 700610 / UA159): purC (Q8DWL6)
- Streptococcus pneumoniae (strain 70585): purC (C1C9U8)
- Streptococcus pneumoniae (strain ATCC 700669 / Spain 23F-1): purC (B8ZJM7)
- Streptococcus pneumoniae (strain ATCC BAA-255 / R6): purC (Q8DRM7)
- Streptococcus pneumoniae (strain Hungary19A-6): purC (B1I7V1)
- Streptococcus pneumoniae (strain JJA): purC (C1CBM0)
- Streptococcus pneumoniae (strain P1031): purC (C1CHV6)
- Streptococcus pneumoniae (strain Taiwan19F-14): purC (C1CNS2)
- Streptococcus pneumoniae serotype 19F (strain G54): purC (B5E5J3)
- Streptococcus pneumoniae serotype 2 (strain D39 / NCTC 7466): purC (Q04N25)
- Streptococcus pneumoniae serotype 4 (strain ATCC BAA-334 / TIGR4): purC (Q07296)
- Streptococcus pyogenes serotype M1: purC (Q9A1Z3)
- Streptococcus pyogenes serotype M18 (strain MGAS8232): purC (Q8P315)
- Streptococcus pyogenes serotype M3 (strain ATCC BAA-595 / MGAS315): purC (P0DD56)
- Streptococcus pyogenes serotype M3 (strain SSI-1): purC (P0DD57)
- Streptococcus pyogenes serotype M6 (strain ATCC BAA-946 / MGAS10394): purC (Q5XEF7)
- Streptococcus sanguinis (strain SK36): purC (A3CJZ1)
- Streptococcus thermophilus (strain ATCC BAA-250 / LMG 18311): purC (Q5M6J8)
- Streptococcus thermophilus (strain ATCC BAA-491 / LMD-9): purC (Q03N01)
- Streptococcus thermophilus (strain CNRZ 1066): purC (Q5M206)
- Streptococcus uberis (strain ATCC BAA-854 / 0140J): purC (B9DSR1)
- Streptomyces avermitilis (strain ATCC 31267 / DSM 46492 / JCM 5070 / NBRC 14893 / NCIMB 12804 / NRRL 8165 / MA-4680): purC (Q82FV6)
- Streptomyces coelicolor (strain ATCC BAA-471 / A3(2) / M145): purC (Q9RKL1)
- Streptomyces griseus subsp. griseus (strain JCM 4626 / CBS 651.72 / NBRC 13350 / KCC S-0626 / ISP 5235): purC (B1VR40)
- Sulfolobus acidocaldarius (strain ATCC 33909 / DSM 639 / JCM 8929 / NBRC 15157 / NCIMB 11770): purC (Q4J8G0)
- Sulfurimonas denitrificans (strain ATCC 33889 / DSM 1251) (Thiomicrospira denitrificans (strain ATCC 33889 / DSM 1251)): purC (Q30TB0)
- Sulfurisphaera tokodaii (strain DSM 16993 / JCM 10545 / NBRC 100140 / 7) (Sulfolobus tokodaii): purC (Q970V9)
- Synechococcus sp. (strain CC9311): purC (Q0I808)
- Synechococcus sp. (strain CC9605): purC (Q3AHS3)
- Synechococcus sp. (strain CC9902): purC (Q3AZF6)
- Synechococcus sp. (strain JA-2-3B'a(2-13)) (Cyanobacteria bacterium Yellowstone B-Prime): purC (Q2JKP0)
- Synechococcus sp. (strain JA-3-3Ab) (Cyanobacteria bacterium Yellowstone A-Prime): purC (Q2JXL8)
- Synechococcus sp. (strain WH7803): purC (A5GN71)
- Synechocystis sp. (strain ATCC 27184 / PCC 6803 / Kazusa): purC (P73471)
- Syntrophobacter fumaroxidans (strain DSM 10017 / MPOB): purC (A0LHQ3)
- Syntrophotalea carbinolica (strain DSM 2380 / NBRC 103641 / GraBd1) (Pelobacter carbinolicus): purC (Q3A5Q6)
- Thermoanaerobacter pseudethanolicus (strain ATCC 33223 / 39E) (Clostridium thermohydrosulfuricum): purC (B0KBQ8)
- Thermoanaerobacter sp. (strain X514): purC (B0K3Q1)
- Thermobifida fusca (strain YX): purC (Q47KH4)
- Thermococcus kodakarensis (strain ATCC BAA-918 / JCM 12380 / KOD1) (Pyrococcus kodakaraensis (strain KOD1)): purC (Q5JFN5)
- Thermococcus sibiricus (strain DSM 12597 / MM 739): purC (C6A0I8)
- Thermodesulfovibrio yellowstonii (strain ATCC 51303 / DSM 11347 / YP87): purC (B5YFN3)
- Thermoplasma acidophilum (strain ATCC 25905 / DSM 1728 / JCM 9062 / NBRC 15155 / AMRC-C165): purC (Q9HLC0)
- Thermoplasma volcanium (strain ATCC 51530 / DSM 4299 / JCM 9571 / NBRC 15438 / GSS1): purC (Q978V1)
- Thermosynechococcus vestitus (strain NIES-2133 / IAM M-273 / BP-1): purC (Q8DIT5)
- Thermotoga maritima (strain ATCC 43589 / DSM 3109 / JCM 10099 / NBRC 100826 / MSB8): purC (Q9X0X0)
- Thermotoga petrophila (strain ATCC BAA-488 / DSM 13995 / JCM 10881 / RKU-1): purC (A5IMW3)
- Thermotoga sp. (strain RQ2): purC (B1LCA5)
- Thioalkalivibrio sulfidiphilus (strain HL-EbGR7): purC (B8GP39)
- Trichlorobacter lovleyi (strain ATCC BAA-1151 / DSM 17278 / SZ) (Geobacter lovleyi): purC (B3E940)
- Trichodesmium erythraeum (strain IMS101): purC (Q10VV0)
- Trichormus variabilis (strain ATCC 29413 / PCC 7937) (Anabaena variabilis): purC (Q3MH17)
- Tropheryma whipplei (strain TW08/27) (Whipple's bacillus): purC (Q83IB9)
- Tropheryma whipplei (strain Twist) (Whipple's bacillus): purC (Q83GX1)
- Vibrio atlanticus (strain LGP32) (Vibrio splendidus (strain Mel32)): purC (B7VMT0)
- Vibrio campbellii (strain ATCC BAA-1116): purC (A7MVN0)
- Vibrio cholerae serotype O1 (strain ATCC 39315 / El Tor Inaba N16961): purC (Q9KSR6)
- Vibrio parahaemolyticus serotype O3:K6 (strain RIMD 2210633): purC (Q87Q87)
- Vibrio vulnificus (strain CMCP6): purC (Q8D915)
- Vibrio vulnificus (strain YJ016): purC (Q7MLF9)
- Vigna aconitifolia (Moth bean) (Phaseolus aconitifolius): PUR7 (Q07463)
- Wigglesworthia glossinidia brevipalpis: purC (Q8D2M4)
- Williopsis jadinii (Torula yeast) (Cyberlindnera jadinii): ADE1 (P50124)
- Wolbachia pipientis subsp. Culex pipiens (strain wPip): purC (B3CM64)
- Wolbachia pipientis wMel: purC (Q73GD4)
- Wolbachia sp. subsp. Brugia malayi (strain TRS): purC (Q5GT56)
- Wolbachia sp. subsp. Drosophila simulans (strain wRi): purC (C0R444)
- Wolinella succinogenes (strain ATCC 29543 / DSM 1740 / CCUG 13145 / JCM 31913 / LMG 7466 / NCTC 11488 / FDC 602W) (Vibrio succinogenes): purC (Q7M9X5)
- Xanthomonas campestris pv. campestris (strain 8004): purC (Q4UZH5)
- Xanthomonas campestris pv. campestris (strain ATCC 33913 / DSM 3586 / NCPPB 528 / LMG 568 / P 25): purC (Q8PD87)
- Xanthomonas campestris pv. campestris (strain B100): purC (B0RMY6)
- Xanthomonas citri pv. citri (strain 306): purC (Q8PQ58)
- Xanthomonas euvesicatoria pv. vesicatoria (strain 85-10) (Xanthomonas campestris pv. vesicatoria): purC (Q3BYD2)
- Xanthomonas oryzae pv. oryzae (strain KACC10331 / KXO85): purC (Q5GVG5)
- Xanthomonas oryzae pv. oryzae (strain MAFF 311018): purC (Q2NYP3)
- Xanthomonas oryzae pv. oryzae (strain PXO99A): purC (B2SM33)
- Xylella fastidiosa (strain 9a5c): purC (Q9PGU3)
- Xylella fastidiosa (strain M12): purC (B0U1N3)
- Xylella fastidiosa (strain M23): purC (B2I6R9)
- Xylella fastidiosa (strain Temecula1 / ATCC 700964): purC (Q87EX9)
- Yersinia enterocolitica serotype O:8 / biotype 1B (strain NCTC 13174 / 8081): purC (A1JL09)
- Yersinia pestis: purC (Q8ZCD2)
- Yersinia pestis (strain Pestoides F): purC (A4TMM9)
- Yersinia pestis bv. Antiqua (strain Angola): purC (A9R2H1)
- Yersinia pestis bv. Antiqua (strain Antiqua): purC (Q1C5Q7)
- Yersinia pestis bv. Antiqua (strain Nepal516): purC (Q1CK24)
- Yersinia pseudotuberculosis serotype I (strain IP32953): purC (Q668F9)
- Yersinia pseudotuberculosis serotype IB (strain PB1/+): purC (B2K993)
- Yersinia pseudotuberculosis serotype O:1b (strain IP 31758): purC (A7FG51)
- Yersinia pseudotuberculosis serotype O:3 (strain YPIII): purC (B1JSG7)
- Zymomonas mobilis subsp. mobilis (strain ATCC 31821 / ZM4 / CP4): purC (Q5NNN4)

This is EC 6.3.2.6, phosphoribosylaminoimidazolesuccinocarboxamide synthase.
Other names: 4-(N-succinocarboxamide)-5-aminoimidazole synthetase; 4-[(N-succinylamino)carbonyl]-5-aminoimidazole ribonucleotide synthetase; 5-aminoimidazole-4-N-succinocarboxamide ribonucleotide synthetase; phosphoribosylaminoimidazole-succinocarboxamide synthase; phosphoribosylaminoimidazolesuccinocarboxamide synthetase; phosphoribosylaminoimidazole-succinocarboxamide synthetase; SAICARs; SAICAR synthase; SAICAR synthetase
Class: Ligases (EC 6.-.-.-) > Forming carbon-nitrogen bonds (EC 6.3.-.-) > Acid--amino-acid ligases (peptide synthases) (EC 6.3.2.-)
Comments:
- Forms part of the purine biosynthesis pathway. (part 2 of 2)
